Organism: Homo sapiens
Source: Ramilowski location, location

Members (40):
- ACKR3, AP1AR, ATP11A, ATP11B, CCDC154, CD1E, CYTIP, DIAPH2, FGD5, FKBP15, GRIPAP1, KDR, LDLR, MGRN1, NISCH, PACSIN2, PHETA1, PHETA2, PTP4A1, PTP4A2, PTP4A3, PTPN23, RAB22A, RAB31, RABEP1, RABEP2, RABGEF1, RIN3, RNF11, RUBCN, SGK3, SNX17, SNX3, STAMBP, TRAK1, TRIM3, USP10, UVRAG, VIPAS39, WDFY1

Category: early endosome